EC 4.1.1.46: o-pyrocatechuate decarboxylase

Reaction catalysed:
- 2,3-dihydroxybenzoate + H(+) = catechol + CO2
Other names: 2,3-DHBA decarboxylase; 2,3-dihydroxybenzoate carboxy-lyase; 2,3-dihydroxybenzoic acid decarboxylase
Class: Lyases (EC 4.-.-.-) > Carbon-carbon lyases (EC 4.1.-.-) > Carboxy-lyases (EC 4.1.1.-)
Rhea reactions: 2,3-dihydroxybenzoate + H(+) = catechol + CO2 (RHEA:21492)
Pathways recorded on its proteins:
- Aromatic compound metabolism; benzoate degradation via hydroxylation (2)

Swiss-Prot proteins (2 in 2 organisms):
- Aspergillus niger: P80346
- Aspergillus oryzae (strain ATCC 42149 / RIB 40) (Yellow koji mold): AO090005000447 (P80402)
